Pathway: phospholipid metabolism
Organism: Mycoplasma mobile (strain ATCC 43663 / 163K / NCTC 11711) (Mesomycoplasma mobile)

Class: Lipid metabolism

Member: Phosphate acyltransferase, gene plsX (MMOB4120), UniProt Q6KHN2, EC 2.3.1.274
  a fatty acyl-[ACP] + phosphate = an acyl phosphate + holo-[ACP] [RHEA:42292]
  Location: Cytoplasm
  Evidence for the pathway: by sequence model
Member: Glycerol-3-phosphate acyltransferase, gene plsY (MMOB1180), UniProt Q6KIH2, EC 2.3.1.275
  an acyl phosphate + sn-glycerol 3-phosphate = a 1-acyl-sn-glycero-3-phosphate + phosphate [RHEA:34075]
  Location: Cell membrane; Multi-pass membrane protein
  Evidence for the pathway: by sequence model
